A biochemical reaction

Equation:
Arsenite + H2O + 2 Oxidized azurin <=> Arsenate ion + 2 Reduced azurin + 2 H+

Compounds:
  H2O (C00001, H2O)
  H+ (C00080, H)
  Oxidized azurin (C05357)
  Reduced azurin (C05358)
  Arsenite (C06697, AsO3)
  Arsenate ion (C11215, AsO4)

Name of this reaction: arsenite:azurin oxidoreductase
KEGG reaction R05751

Enzymes:
  1.20.99.1 arsenate reductase (donor) (EC 1.20.9.1)

Cross-references:
  RHEA: 18704
